Caption: CNPY2 overexpression stimulates AKT signaling, inhibits GSK-3β, a kinase responsible for Snail phosphorylation and degradation. Inhibition of GSK-3β stabilizes Snail and prevents its nuclear export, and subsequent degradation by β-Trcp. Stabilized Snail reduces E-cadherin expression and enhances expression of mesenchymal markers such as Vimentin. This molecular cascade restrains cell-cell adhesion and initiates EMT, a critical process in cancer cell invasion and metastasis. The figure was created with BioRender.com (https://www.biorender.com/)
Paper: Multifaceted role of CNPY2 beyond ER stress: Disease implications and therapeutic potential. Shima Ebadollahibaruq, et al. Cell Stress. 2026 Mar 06;10(NA). PMC13093825, F3
Pathway figure: CNPY2 in inducing epithelial-mesenchymal transition (EMT) in lung cancer through regulating the AKT/ GSK-3Bsignaling pathway
